MNXR204320: reaction in the MetaNetX namespace

Reaction: sec-butylamine [side 1] = sec-butylamine [side 2]
Mass and charge balanced. Transport between compartments.
Compounds:
- sec-butylamine (MNXM739748; chebi:74526), C4H11N, charge 0, SMILES CCC(C)N

The same reaction in each source database:
- VMH BUTAMtex: n-butylamine [extracellular] => n-butylamine [periplasm]
